Relations of Homo sapiens NEK6 in HumanCyc, through Pathway Commons
Pathway Commons derived these pairs by rule from the database's reactions. Any PMIDs belong to those reactions, and may not test the pair.

NEK6 catalyses a step that follows the step catalysed by OGA [PMID 11788610].